MUC1-C ACTIVATES POLYCOMB REPRESSIVE COMPLEXES AND DOWNREGULATES TUMOR SUPPRESSOR GENES IN HUMAN CANCER CELLS
MUC1-C ACTIVATES POLYCOMB REPRESSIVE COMPLEXES AND DOWNREGULATES TUMOR SUPPRESSOR GENES IN HUMAN CANCER CELLS. Hasan Rajabi, et al. Oncogene. ;37(16):2079-2088. PMC5908737, F3

A. MUC1-C activates (i) BMI1 and RING2 by MYC-mediated mechanisms, and (ii) RING1 through the NF-κB p65 pathway . Thus, targeting MUC1-C is associated with downregulation of BMI1, RING2 and RING1 expression in TNBC and NSCLC cells . B. Schemas of the BMI1, RING2 and RING1 promoters with highlighting of the MYC and NF-κB binding sites. C. MUC1-C binds directly to BMI1 by an interaction dependent of the MUC1-C CQC motif . Complexes of MUC1-C and BMI1 have been detected on the CDKN2A promoter . In support of the depiction, targeting MUC1-C genetically or with the GO-203 inhibitor (i) decreases H2A ubiquitylation, (ii) increases HOXC5 and HOXC13 expression, and (iii) activates CDKN2A and expression of p16INK4a . The findings thus support a role for MUC1-C in contributing to BMI1-driven tumor promotion, self-renewal capacity, the CSC state, and genomic instability.

Candidate Homo sapiens genes, from OCR of the figure and alias matching: MYC, BMI1, RING1, TG
